# TLE6
Type: protein
Organism: Homo sapiens
Identifier: Q9H808
Protein name: Transducin-like enhancer protein 6

Curated causal relations that act on it:
1. PHF12 (PHD finger protein 12) up-regulates the activity of TLE6 by binding.
  Evidence (PMID 11390640; Homo sapiens, HEK-293 cell): We have cloned and characterized a new member of the PHD zinc finger family called Pf1 that interacts with two global transcription corepressors: mSin3A and TLE. Pf1 interacts with TLE. The Groucho/TLE proteins are members of an abundant corepressor family, and we hypothesized that Pf1 might interact with TLE family members. Together, these data suggest that in the absence of interactions with mSin3A, Gal4-Pf1 (102–273 L212P/A216P)-dependent repression can be attributed to interaction with endogenous TLE.